Organism: Synechococcus elongatus (strain ATCC 33912 / PCC 7942 / FACHB-805) (Anacystis nidulans R2)

Sub-pathway: quinolinate from iminoaspartate
Step 1 of 1: Quinolinate synthase, gene nadA (Synpcc7942_1448), UniProt Q9L790, EC 2.5.1.72
  iminosuccinate + dihydroxyacetone phosphate => quinolinate + phosphate + 2 H2O + H(+) [RHEA:25888]
  Cofactors: [4Fe-4S] cluster
  Location: Cytoplasm
  Evidence for the pathway: by sequence model

Pathway: NAD(+) biosynthesis (cofactor biosynthesis) in Synechococcus elongatus (strain ATCC 33912 / PCC 7942 / FACHB-805) (Anacystis nidulans R2).
